Organism: Homo sapiens (Human)

Member: E3 ubiquitin-protein ligase RNF144A, gene RNF144A, UniProt P50876, EC 2.3.2.31
  [E2 ubiquitin-conjugating enzyme]-S-ubiquitinyl-L-cysteine + [acceptor protein]-L-lysine = [E2 ubiquitin-conjugating enzyme]-L-cysteine + [acceptor protein]-N(6)-ubiquitinyl-L-lysine.
  Location: Cell membrane; Single-pass membrane protein. Cytoplasmic vesicle membrane. Endosome membrane. Endoplasmic reticulum membrane
Member: E3 ubiquitin-protein ligase RNF144B, gene RNF144B, UniProt Q7Z419, EC 2.3.2.31
  [E2 ubiquitin-conjugating enzyme]-S-ubiquitinyl-L-cysteine + [acceptor protein]-L-lysine = [E2 ubiquitin-conjugating enzyme]-L-cysteine + [acceptor protein]-N(6)-ubiquitinyl-L-lysine. PMID:23128396, PMID:39285245
  Location: Mitochondrion membrane; Single-pass membrane protein. Cytoplasm
Member: E3 ubiquitin-protein ligase RNF146, gene RNF146, UniProt Q9NTX7, EC 2.3.2.27
  S-ubiquitinyl-[E2 ubiquitin-conjugating enzyme]-L-cysteine + [acceptor protein]-L-lysine = [E2 ubiquitin-conjugating enzyme]-L-cysteine + N(6)-ubiquitinyl-[acceptor protein]-L-lysine. PMID:21478859, PMID:22153077
  Regulation: The RING-type domain is predominantly in an inactive state. Poly-ADP-ribose-binding triggers the allosteric switch to the RING-active state, promoting E3 ubiquitin-protein ligase activity.
  Location: Cytoplasm, cytosol. Nucleus
  Function: E3 ubiquitin-protein ligase that specifically binds poly-ADP-ribosylated (PARsylated) proteins and mediates their ubiquitination and subsequent degradation (PubMed:21478859, PubMed:21799911, PubMed:22153077, PubMed:22267412). Acts in cooperation with tankyrase proteins (TNKS and TNKS2), which mediate PARsylation of target proteins AXIN1, AXIN2, BLZF1, CASC3, RIPK1, SH3BP2/3BP2, TNKS and TNKS2 (PubMed:21478859, PubMed:21799911, PubMed:22153077). Recognizes and binds tankyrase-dependent PARsylated proteins via its WWE domain and mediates their ubiquitination, leading to their degradation (PubMed:21478859, PubMed:22267412). Regulates many important biological processes, such as Wnt signaling, necroptosis and DNA damage response (PubMed:21825151, PubMed:22267412). Acts as an activator of the Wnt signaling pathway by mediating the ubiquitination of PARsylated AXIN1 and AXIN2, 2 key components of the beta-catenin destruction complex (PubMed:21478859, PubMed:21799911). Acts as an inhibitor of necroptosis by mediating poly-ADP-ribosylation-dependent ubiquitination of RIPK1: following induction of necroptosis, undergoes liquid-liquid phase separation (LLPS) together with TNKS, and specifically ubiquitinates the kinase-activated form of RIPK1, leading to its degradation (By similarity). Different ubiquitin linkage types have been observed: TNKS2 undergoes ubiquitination at 'Lys-48' and 'Lys-63', while AXIN1 is only ubiquitinated at 'Lys-48' (PubMed:21799911). May also regulate TNKS and TNKS2 subcellular location, preventing aggregation at a centrosomal location (PubMed:21799911). Acts as a neuroprotective protein: protects the brain against N-methyl-D-aspartate (NMDA) receptor-mediated glutamate excitotoxicity and ischemia, by interfering with poly-ADP-ribose-induced cell death, called parthanatos (PubMed:21602803). Protects against cell death induced by DNA damaging agents, such as N-methyl-N-nitro-N-nitrosoguanidine (MNNG) and rescues cells from G1 arrest (By similarity). Prevents nuclear translocation of AIFM1 in a poly-ADP-ribose-binding dependent manner (By similarity). Promotes cell survival after gamma-irradiation; dacilitates DNA repair (PubMed:21825151).
  Evidence for the pathway: experimental (PMID:21478859, PMID:22153077)
Member: E3 ubiquitin-protein ligase RNF149, gene RNF149, UniProt Q8NC42, EC 2.3.2.27
  S-ubiquitinyl-[E2 ubiquitin-conjugating enzyme]-L-cysteine + [acceptor protein]-L-lysine = [E2 ubiquitin-conjugating enzyme]-L-cysteine + N(6)-ubiquitinyl-[acceptor protein]-L-lysine.
  Location: Membrane; Single-pass membrane protein
  Function: E3 ubiquitin-protein ligase. Ubiquitinates BRAF, inducing its proteasomal degradation.
Member: E3 ubiquitin-protein ligase RNF152, gene RNF152, UniProt Q8N8N0, EC 2.3.2.27
  S-ubiquitinyl-[E2 ubiquitin-conjugating enzyme]-L-cysteine + [acceptor protein]-L-lysine = [E2 ubiquitin-conjugating enzyme]-L-cysteine + N(6)-ubiquitinyl-[acceptor protein]-L-lysine. PMID:25936802, PMID:30514904
  Location: Lysosome membrane; Single-pass membrane protein
  Function: E3 ubiquitin-protein ligase that acts as a negative regulator of mTORC1 signaling by mediating ubiquitination of RagA/RRAGA and RHEB (PubMed:25936802, PubMed:30514904). Catalyzes 'Lys-63'-linked polyubiquitination of RagA/RRAGA in response to amino acid starvation, thereby regulating mTORC1 signaling (PubMed:25936802). Also mediates monoubiquitination of RHEB, promoting its association with the TSC-TBC complex and subsequent inhibition (PubMed:30514904). Also mediates 'Lys-48'-linked polyubiquitination of target proteins and their subsequent targeting to the proteasome for degradation (PubMed:21203937). Induces apoptosis when overexpressed (PubMed:21203937).
  Evidence for the pathway: experimental (PMID:25936802, PMID:30514904)
Member: E3 ubiquitin-protein ligase RNF166, gene RNF166, UniProt Q96A37, EC 2.3.2.27
  S-ubiquitinyl-[E2 ubiquitin-conjugating enzyme]-L-cysteine + [acceptor protein]-L-lysine = [E2 ubiquitin-conjugating enzyme]-L-cysteine + N(6)-ubiquitinyl-[acceptor protein]-L-lysine. PMID:27880896
  Location: Cytoplasm
  Evidence for the pathway: experimental (PMID:27880896)
Member: E3 ubiquitin-protein ligase RNF167, gene RNF167, UniProt Q9H6Y7, EC 2.3.2.27
  S-ubiquitinyl-[E2 ubiquitin-conjugating enzyme]-L-cysteine + [acceptor protein]-L-lysine = [E2 ubiquitin-conjugating enzyme]-L-cysteine + N(6)-ubiquitinyl-[acceptor protein]-L-lysine. PMID:23129617, PMID:23353890, PMID:27808481, PMID:33594058, PMID:33650289, PMID:35114100
  Location: Lysosome membrane; Single-pass type I membrane protein. Endosome membrane; Single-pass type I membrane protein. Endomembrane system; Single-pass membrane protein. Cell membrane; Single-pass type I membrane protein. [Isoform 1]: Lysosome membrane; Single-pass type I membrane protein. [Isoform 2]: Cytoplasm, cytosol
  Function: E3 ubiquitin-protein ligase that acts as a regulator of the TORC1 signaling pathway (PubMed:33594058, PubMed:35114100). Positively regulates the TORC1 signaling pathway independently of arginine levels: acts by catalyzing 'Lys-29'-polyubiquitination and degradation of CASTOR1, releasing the GATOR2 complex from CASTOR1 (PubMed:33594058). Also negatively regulates the TORC1 signaling pathway in response to leucine deprivation: acts by mediating 'Lys-63'-linked polyubiquitination of SESN2, promoting SESN2-interaction with the GATOR2 complex (PubMed:35114100). Also involved in protein trafficking and localization (PubMed:23129617, PubMed:23353890, PubMed:24387786, PubMed:27808481, PubMed:32409562). Acts as a regulator of synaptic transmission by mediating ubiquitination and degradation of AMPAR receptor GluA2/GRIA2 (PubMed:23129617, PubMed:33650289). Does not catalyze ubiquitination of GluA1/GRIA1 (PubMed:23129617). Also acts as a regulator of the recycling endosome pathway by mediating ubiquitination of VAMP3 (PubMed:23353890). Regulates lysosome positioning by catalyzing ubiquitination and degradation of ARL8B (PubMed:27808481). Plays a role in growth regulation involved in G1/S transition by mediating, possibly by mediating ubiquitination of SLC22A18 (PubMed:16314844). Acts with a limited set of E2 enzymes, such as UBE2D1 and UBE2N (PubMed:33650289).
  Evidence for the pathway: experimental (PMID:23129617, PMID:23353890, PMID:27808481, PMID:33594058, PMID:33650289, PMID:35114100)
Member: E3 ubiquitin-protein ligase RNF168, gene RNF168, UniProt Q8IYW5, EC 2.3.2.27
  S-ubiquitinyl-[E2 ubiquitin-conjugating enzyme]-L-cysteine + [acceptor protein]-L-lysine = [E2 ubiquitin-conjugating enzyme]-L-cysteine + N(6)-ubiquitinyl-[acceptor protein]-L-lysine. PMID:19203578, PMID:19203579, PMID:19500350, PMID:22373579, PMID:22980979, PMID:27153538
  Location: Nucleus
  Function: E3 ubiquitin-protein ligase required for accumulation of repair proteins to sites of DNA damage. Acts with UBE2N/UBC13 to amplify the RNF8-dependent histone ubiquitination. Recruited to sites of DNA damage at double-strand breaks (DSBs) by binding to ubiquitinated histone H2A and H2AX and amplifies the RNF8-dependent H2A ubiquitination, promoting the formation of 'Lys-63'-linked ubiquitin conjugates. This leads to concentrate ubiquitinated histones H2A and H2AX at DNA lesions to the threshold required for recruitment of TP53BP1 and BRCA1. Also recruited at DNA interstrand cross-links (ICLs) sites and promotes accumulation of 'Lys-63'-linked ubiquitination of histones H2A and H2AX, leading to recruitment of FAAP20/C1orf86 and Fanconi anemia (FA) complex, followed by interstrand cross-link repair. H2A ubiquitination also mediates the ATM-dependent transcriptional silencing at regions flanking DSBs in cis, a mechanism to avoid collision between transcription and repair intermediates. Also involved in class switch recombination in immune system, via its role in regulation of DSBs repair. Following DNA damage, promotes the ubiquitination and degradation of JMJD2A/KDM4A in collaboration with RNF8, leading to unmask H4K20me2 mark and promote the recruitment of TP53BP1 at DNA damage sites. Not able to initiate 'Lys-63'-linked ubiquitination in vitro; possibly due to partial occlusion of the UBE2N/UBC13-binding region. Catalyzes monoubiquitination of 'Lys-13' and 'Lys-15' of nucleosomal histone H2A (H2AK13Ub and H2AK15Ub, respectively).
  Evidence for the pathway: by sequence model
Member: E3 ubiquitin-protein ligase RNF169, gene RNF169, UniProt Q8NCN4, EC 2.3.2.27
  S-ubiquitinyl-[E2 ubiquitin-conjugating enzyme]-L-cysteine + [acceptor protein]-L-lysine = [E2 ubiquitin-conjugating enzyme]-L-cysteine + N(6)-ubiquitinyl-[acceptor protein]-L-lysine.
  Location: Chromosome. Nucleus, nucleoplasm
  Function: Probable E3 ubiquitin-protein ligase that acts as a regulator of double-strand breaks (DSBs) repair following DNA damage. Functions in a non-canonical fashion to harness RNF168-mediated protein recruitment to DSB-containing chromatin, thereby contributing to regulation of DSB repair pathway utilization (PubMed:22492721, PubMed:30773093). Once recruited to DSB repair sites by recognizing and binding ubiquitin catalyzed by RNF168, competes with TP53BP1 and BRCA1 for association with RNF168-modified chromatin, thereby favouring homologous recombination repair (HRR) and single-strand annealing (SSA) instead of non-homologous end joining (NHEJ) mediated by TP53BP1 (PubMed:30104380, PubMed:30773093). E3 ubiquitin-protein ligase activity is not required for regulation of DSBs repair.
Member: E3 ubiquitin-protein ligase RNF170, gene RNF170, UniProt Q96K19, EC 2.3.2.27
  S-ubiquitinyl-[E2 ubiquitin-conjugating enzyme]-L-cysteine + [acceptor protein]-L-lysine = [E2 ubiquitin-conjugating enzyme]-L-cysteine + N(6)-ubiquitinyl-[acceptor protein]-L-lysine. PMID:31076723
  Location: Endoplasmic reticulum membrane; Multi-pass membrane protein
  Function: E3 ubiquitin-protein ligase that plays an essential role in stimulus-induced inositol 1,4,5-trisphosphate receptor type 1 (ITPR1) ubiquitination and degradation via the endoplasmic reticulum-associated degradation (ERAD) pathway. Also involved in ITPR1 turnover in resting cells. Selectively inhibits the TLR3-triggered innate immune response by promoting the 'Lys-48'-linked polyubiquitination and degradation of TLR3 (PubMed:31076723).
Member: E3 ubiquitin-protein ligase RNF180, gene RNF180, UniProt Q86T96, EC 2.3.2.27
  S-ubiquitinyl-[E2 ubiquitin-conjugating enzyme]-L-cysteine + [acceptor protein]-L-lysine = [E2 ubiquitin-conjugating enzyme]-L-cysteine + N(6)-ubiquitinyl-[acceptor protein]-L-lysine.
  Location: Endoplasmic reticulum membrane; Single-pass membrane protein. Nucleus envelope
Member: E3 ubiquitin-protein ligase RNF181, gene RNF181, UniProt Q9P0P0, EC 2.3.2.27
  S-ubiquitinyl-[E2 ubiquitin-conjugating enzyme]-L-cysteine + [acceptor protein]-L-lysine = [E2 ubiquitin-conjugating enzyme]-L-cysteine + N(6)-ubiquitinyl-[acceptor protein]-L-lysine. PMID:18331836, PMID:24811749
  Function: E3 ubiquitin-protein ligase which accepts ubiquitin from an E2 ubiquitin-conjugating enzyme in the form of a thioester and then directly transfers the ubiquitin to targeted substrates (PubMed:18331836). Catalyzes monoubiquitination of 26S proteasome subunit PSMC2/RPT1 (PubMed:24811749).
  Evidence for the pathway: experimental (PMID:18331836, PMID:24811749)
Member: E3 ubiquitin-protein ligase RNF182, gene RNF182, UniProt Q8N6D2, EC 2.3.2.27
  S-ubiquitinyl-[E2 ubiquitin-conjugating enzyme]-L-cysteine + [acceptor protein]-L-lysine = [E2 ubiquitin-conjugating enzyme]-L-cysteine + N(6)-ubiquitinyl-[acceptor protein]-L-lysine. PMID:18298843
  Location: Membrane; Multi-pass membrane protein. Cytoplasm
  Evidence for the pathway: experimental (PMID:18298843)
Member: E3 ubiquitin-protein ligase RNF183, gene RNF183, UniProt Q96D59, EC 2.3.2.27
  S-ubiquitinyl-[E2 ubiquitin-conjugating enzyme]-L-cysteine + [acceptor protein]-L-lysine = [E2 ubiquitin-conjugating enzyme]-L-cysteine + N(6)-ubiquitinyl-[acceptor protein]-L-lysine. PMID:29507230
  Location: Endoplasmic reticulum membrane; Single-pass type IV membrane protein. Endoplasmic reticulum. Golgi apparatus, cis-Golgi network membrane; Single-pass type IV membrane protein. Lysosome membrane; Single-pass type IV membrane protein
  Evidence for the pathway: experimental (PMID:29507230)
Member: E3 ubiquitin-protein ligase RNF185, gene RNF185, UniProt Q96GF1, EC 2.3.2.27
  S-ubiquitinyl-[E2 ubiquitin-conjugating enzyme]-L-cysteine + [acceptor protein]-L-lysine = [E2 ubiquitin-conjugating enzyme]-L-cysteine + N(6)-ubiquitinyl-[acceptor protein]-L-lysine. PMID:21931693, PMID:27485036, PMID:28273161
  Location: Mitochondrion outer membrane; Multi-pass membrane protein. Endoplasmic reticulum membrane; Multi-pass membrane protein
  Evidence for the pathway: experimental (PMID:21931693, PMID:27485036, PMID:28273161)
Member: E3 ubiquitin-protein ligase RNF186, gene RNF186, UniProt Q9NXI6, EC 2.3.2.27
  S-ubiquitinyl-[E2 ubiquitin-conjugating enzyme]-L-cysteine + [acceptor protein]-L-lysine = [E2 ubiquitin-conjugating enzyme]-L-cysteine + N(6)-ubiquitinyl-[acceptor protein]-L-lysine. PMID:23896122, PMID:31586034, PMID:33280498, PMID:34623328
  Location: Endoplasmic reticulum membrane; Multi-pass membrane protein
  Function: E3 ubiquitin protein ligase that is part of an apoptotic signaling pathway activated by endoplasmic reticulum stress (PubMed:23896122). Stimulates the expression of proteins specific of the unfolded protein response (UPR), ubiquitinates BNIP1 and regulates its localization to the mitochondrion and induces calcium release from the endoplasmic reticulum that ultimately leads to cell apoptosis (PubMed:23896122). Plays a role in the maintenance of intestinal homeostasis and clearance of enteric pathogens. Upon NOD2 stimulation, ubiquitinates the ER stress sensor activating transcription factor 6/ATF6 and promotes the unfolded protein response UPR (PubMed:34623328). Participates in basal level of autophagy maintenance by regulating the ubiquitination of EPHB2 and EPHB3. Upon stimulation by ligand EFNB1, ubiquitinates EPHB2 and further recruits MAP1LC3B for autophagy induction (PubMed:33280498). Controls nutrient sensing by ubiquitinating Sestrin-2/SESN2, which is an intracellular sensor of cytosolic leucine and inhibitor of mTORC1 activity (PubMed:31586034).
  Evidence for the pathway: experimental (PMID:23896122)
Member: E3 ubiquitin-protein ligase RNF187, gene RNF187, UniProt Q5TA31, EC 2.3.2.27
  S-ubiquitinyl-[E2 ubiquitin-conjugating enzyme]-L-cysteine + [acceptor protein]-L-lysine = [E2 ubiquitin-conjugating enzyme]-L-cysteine + N(6)-ubiquitinyl-[acceptor protein]-L-lysine.
  Location: Cytoplasm. Nucleus
  Function: E3 ubiquitin-protein ligase that acts as a coactivator of JUN-mediated gene activation in response to growth factor signaling via the MAP3K1 pathway, independently from MAPK8.
Member: E3 ubiquitin-protein ligase RNF19A, gene RNF19A, UniProt Q9NV58, EC 2.3.2.31
  [E2 ubiquitin-conjugating enzyme]-S-ubiquitinyl-L-cysteine + [acceptor protein]-L-lysine = [E2 ubiquitin-conjugating enzyme]-L-cysteine + [acceptor protein]-N(6)-ubiquitinyl-L-lysine.
  Location: Membrane; Multi-pass membrane protein. Cytoplasm, cytoskeleton, microtubule organizing center, centrosome
Member: E3 ubiquitin-protein ligase RNF19B, gene RNF19B, UniProt Q6ZMZ0, EC 2.3.2.31
  [E2 ubiquitin-conjugating enzyme]-S-ubiquitinyl-L-cysteine + [acceptor protein]-L-lysine = [E2 ubiquitin-conjugating enzyme]-L-cysteine + [acceptor protein]-N(6)-ubiquitinyl-L-lysine.
  Location: Cytoplasmic granule membrane; Multi-pass membrane protein. Endoplasmic reticulum membrane; Multi-pass membrane protein
  Function: E3 ubiquitin-protein ligase which accepts ubiquitin from E2 ubiquitin-conjugating enzymes UBE2L3 and UBE2L6 in the form of a thioester and then directly transfers the ubiquitin to targeted substrates, such as UCKL1 (PubMed:16709802, PubMed:27485036). Involved in the cytolytic activity of natural killer cells and cytotoxic T-cells (PubMed:10438909). Protects against staurosporin-induced cell death (PubMed:27485036).
Member: E3 ubiquitin-protein ligase RING2, gene RNF2, UniProt Q99496, EC 2.3.2.27
  S-ubiquitinyl-[E2 ubiquitin-conjugating enzyme]-L-cysteine + [acceptor protein]-L-lysine = [E2 ubiquitin-conjugating enzyme]-L-cysteine + N(6)-ubiquitinyl-[acceptor protein]-L-lysine. PMID:15386022, PMID:21772249, PMID:26151332
  Location: Nucleus. Cytoplasm. Chromosome
  Function: E3 ubiquitin-protein ligase that mediates monoubiquitination of 'Lys-119' of histone H2A (H2AK119Ub), thereby playing a central role in histone code and gene regulation (PubMed:15386022, PubMed:16359901, PubMed:21772249, PubMed:25355358, PubMed:25519132, PubMed:26151332, PubMed:33864376). H2AK119Ub gives a specific tag for epigenetic transcriptional repression and participates in X chromosome inactivation of female mammals. May be involved in the initiation of both imprinted and random X inactivation (By similarity). Essential component of a Polycomb group (PcG) multiprotein PRC1-like complex, a complex class required to maintain the transcriptionally repressive state of many genes, including Hox genes, throughout development (PubMed:16359901, PubMed:26151332). PcG PRC1 complex acts via chromatin remodeling and modification of histones, rendering chromatin heritably changed in its expressibility (PubMed:26151332). E3 ubiquitin-protein ligase activity is enhanced by BMI1/PCGF4 (PubMed:21772249). Acts as the main E3 ubiquitin ligase on histone H2A of the PRC1 complex, while RING1 may rather act as a modulator of RNF2/RING2 activity (Probable). Association with the chromosomal DNA is cell-cycle dependent. In resting B- and T-lymphocytes, interaction with AURKB leads to block its activity, thereby maintaining transcription in resting lymphocytes (By similarity). Also acts as a negative regulator of autophagy by mediating ubiquitination of AMBRA1, leading to its subsequent degradation (By similarity).
  Evidence for the pathway: experimental (PMID:15386022, PMID:21772249, PMID:26151332)
Member: E3 ubiquitin-protein ligase BRE1A, gene RNF20, UniProt Q5VTR2, EC 2.3.2.27
  S-ubiquitinyl-[E2 ubiquitin-conjugating enzyme]-L-cysteine + [acceptor protein]-L-lysine = [E2 ubiquitin-conjugating enzyme]-L-cysteine + N(6)-ubiquitinyl-[acceptor protein]-L-lysine. PMID:16307923, PMID:16337599, PMID:19410543
  Location: Nucleus
Member: E3 ubiquitin-protein ligase RNF212B, gene RNF212B, UniProt A8MTL3, EC 2.3.2.27
  S-ubiquitinyl-[E2 ubiquitin-conjugating enzyme]-L-cysteine + [acceptor protein]-L-lysine = [E2 ubiquitin-conjugating enzyme]-L-cysteine + N(6)-ubiquitinyl-[acceptor protein]-L-lysine.
  Location: Chromosome
  Evidence for the pathway: by similarity
Member: E3 ubiquitin-protein ligase RNF213, gene RNF213, UniProt Q63HN8, EC 2.3.2.27, 3.6.4.-, 2.3.2.-
  S-ubiquitinyl-[E2 ubiquitin-conjugating enzyme]-L-cysteine + [acceptor protein]-L-lysine = [E2 ubiquitin-conjugating enzyme]-L-cysteine + N(6)-ubiquitinyl-[acceptor protein]-L-lysine. PMID:21799892, PMID:32139119, PMID:33842849
  ATP + H2O => ADP + phosphate + H(+) [RHEA:13065] PMID:21799892, PMID:39375464, PMID:24658080, PMID:26126547
  Location: Cytoplasm, cytosol. Lipid droplet
  Evidence for the pathway: experimental (PMID:32139119, PMID:33842849, PMID:21799892)
Member: E3 ubiquitin-protein ligase RNF216, gene RNF216, UniProt Q9NWF9, EC 2.3.2.27
  S-ubiquitinyl-[E2 ubiquitin-conjugating enzyme]-L-cysteine + [acceptor protein]-L-lysine = [E2 ubiquitin-conjugating enzyme]-L-cysteine + N(6)-ubiquitinyl-[acceptor protein]-L-lysine. PMID:24945773, PMID:34998453
  Regulation: Allosterically activated by 'Lys-63'-linked di-ubiquitin.
  Location: Cytoplasm. Cytoplasmic vesicle, clathrin-coated vesicle
Member: E3 ubiquitin-protein ligase RNF217, gene RNF217, UniProt Q8TC41, EC 2.3.2.31
  [E2 ubiquitin-conjugating enzyme]-S-ubiquitinyl-L-cysteine + [acceptor protein]-L-lysine = [E2 ubiquitin-conjugating enzyme]-L-cysteine + [acceptor protein]-N(6)-ubiquitinyl-L-lysine.
  Location: Membrane; Single-pass membrane protein. Cytoplasm
  Function: E3 ubiquitin-protein ligase which accepts ubiquitin from E2 ubiquitin-conjugating enzymes in the form of a thioester and then directly transfers the ubiquitin to targeted substrates. Mediates the degradation of the iron exporter ferroportin/SLC40A1 and thus regulates iron homeostasis.
Member: E3 ubiquitin-protein ligase RNF220, gene RNF220, UniProt Q5VTB9, EC 2.3.2.27
  S-ubiquitinyl-[E2 ubiquitin-conjugating enzyme]-L-cysteine + [acceptor protein]-L-lysine = [E2 ubiquitin-conjugating enzyme]-L-cysteine + N(6)-ubiquitinyl-[acceptor protein]-L-lysine. PMID:38324685
  Location: Cytoplasm. Nucleus
  Function: E3 ubiquitin-protein ligase that promotes the ubiquitination and proteasomal degradation of multiple substrates including GRIA1, GRIA2, PHOX2A and PHOX2B, STAT1, STAT3 and SIN3B. Independently of its E3 ligase activity, acts as a CTNNB1 stabilizer through USP7-mediated deubiquitination of CTNNB1 promoting Wnt signaling (PubMed:25266658, PubMed:33964137). Plays a critical role in the regulation of nuclear lamina (PubMed:33964137). Modulates synaptic activity and brain functions by promoting degradation of AMPA receptor subunits GRIA1 and GRIA2. The RNF220/ZC4H2 complex monoubiquitinates PHOX2A and PHOX2B to enhance their DNA-binding ability and transactivity (By similarity). Promotes 'Lys-63'-linked polyubiquitination of Gli transcriptional activators and repressors, facilitating their nuclear export by CRM1 to fine-tune the sonic hedgehog/Gli signaling (By similarity). Regulates type I and type II interferon responses upon viral or bacterial infection by mediating 'Lys-63'-linked polyubiquitination of STAT1 (PubMed:32814877). Also regulates STAT3 phosphorylation, nuclear translocation, and transcriptional activity via ubiquitination (PubMed:41219491). Promotes OLIG1 and OLIG2 'Lys-63'-linked polyubiquitination and stabilization, two master regulatory transcription factors involved in oligodendroglial development (PubMed:38324685).
Member: E3 ubiquitin-protein ligase RNF25, gene RNF25, UniProt Q96BH1, EC 2.3.2.27
  S-ubiquitinyl-[E2 ubiquitin-conjugating enzyme]-L-cysteine + [acceptor protein]-L-lysine = [E2 ubiquitin-conjugating enzyme]-L-cysteine + N(6)-ubiquitinyl-[acceptor protein]-L-lysine. PMID:26475854, PMID:36638793, PMID:37651229
  Location: Cytoplasm
  Function: E3 ubiquitin-protein ligase that plays a key role in the RNF14-RNF25 translation quality control pathway, a pathway that takes place when a ribosome has stalled during translation, and which promotes ubiquitination and degradation of translation factors on stalled ribosomes (PubMed:36638793, PubMed:37651229, PubMed:37951216). Catalyzes ubiquitination of RPS27A in response to ribosome collisions, promoting activation of RNF14 (PubMed:36638793). RNF25 catalyzes ubiquitination of other ribosomal proteins on stalled ribosomes, such as RPL0, RPL1, RPL12, RPS13 and RPS17 (PubMed:36638793). Also involved in ubiquitination and degradation of stalled ETF1/eRF1 (PubMed:36638793, PubMed:37651229). Independently of its function in the response to stalled ribosomes, mediates ubiquitination and subsequent proteasomal degradation of NKD2 (By similarity). May also stimulate transcription mediated by NF-kappa-B via its interaction with RELA/p65 (PubMed:12748188).
  Evidence for the pathway: experimental (PMID:26475854, PMID:36638793, PMID:37651229)
Member: E3 ubiquitin-protein ligase RNF26, gene RNF26, UniProt Q9BY78, EC 2.3.2.27
  S-ubiquitinyl-[E2 ubiquitin-conjugating enzyme]-L-cysteine + [acceptor protein]-L-lysine = [E2 ubiquitin-conjugating enzyme]-L-cysteine + N(6)-ubiquitinyl-[acceptor protein]-L-lysine. PMID:25254379, PMID:27368102
  Location: Endoplasmic reticulum membrane; Multi-pass membrane protein
  Evidence for the pathway: experimental (PMID:25254379, PMID:27368102)
Member: E3 ubiquitin-protein ligase RNF31, gene RNF31, UniProt Q96EP0, EC 2.3.2.31
  [E2 ubiquitin-conjugating enzyme]-S-ubiquitinyl-L-cysteine + [acceptor protein]-L-lysine = [E2 ubiquitin-conjugating enzyme]-L-cysteine + [acceptor protein]-N(6)-ubiquitinyl-L-lysine. PMID:17006537, PMID:19136968, PMID:20005846, PMID:22791023, PMID:24141947, PMID:24469399, PMID:26789245, PMID:28481331
  Regulation: The E3 ubiquitin-protein ligase activity is autoinhibited by the UBA domain (PubMed:22791023). Association with RBCK1 component of the LUBAC complex relieves inhibition (PubMed:22791023).
  Location: Cytoplasm
  Evidence for the pathway: experimental (PMID:17006537, PMID:19136968, PMID:20005846, PMID:22791023, PMID:24141947, PMID:26789245, PMID:28481331)
Member: E3 ubiquitin-protein ligase RNF34, gene RNF34, UniProt Q969K3, EC 2.3.2.27
  S-ubiquitinyl-[E2 ubiquitin-conjugating enzyme]-L-cysteine + [acceptor protein]-L-lysine = [E2 ubiquitin-conjugating enzyme]-L-cysteine + N(6)-ubiquitinyl-[acceptor protein]-L-lysine. PMID:25012219
  Location: Cell membrane; Peripheral membrane protein. Endomembrane system; Peripheral membrane protein. Nucleus. Nucleus speckle. Cytoplasm, cytosol
  Evidence for the pathway: experimental
Member: E3 ubiquitin-protein ligase RNF38, gene RNF38, UniProt Q9H0F5, EC 2.3.2.27
  S-ubiquitinyl-[E2 ubiquitin-conjugating enzyme]-L-cysteine + [acceptor protein]-L-lysine = [E2 ubiquitin-conjugating enzyme]-L-cysteine + N(6)-ubiquitinyl-[acceptor protein]-L-lysine.
  Location: Nucleus
  Function: Acts as an E3 ubiquitin-protein ligase able to ubiquitinate p53/TP53 which promotes its relocalization to discrete foci associated with PML nuclear bodies. Exhibits preference for UBE2D2 as a E2 enzyme.
Member: RING finger protein 39, gene RNF39, UniProt Q9H2S5, EC 2.3.2.27
  S-ubiquitinyl-[E2 ubiquitin-conjugating enzyme]-L-cysteine + [acceptor protein]-L-lysine = [E2 ubiquitin-conjugating enzyme]-L-cysteine + N(6)-ubiquitinyl-[acceptor protein]-L-lysine. PMID:33674311, PMID:39255680
  Location: Cytoplasm
  Function: Plays an inhibitory role in anti-RNA viral innate immunity by targeting the adapter DDX3X and promoting its 'Lys-48'-linked polyubiquitination (PubMed:33674311). Alternatively, enhances the cGAS-STING pathway activation by promoting 'Lys-63'-linked ubiquitination of STING1, facilitating the STING1-TBK1 complex formation and STING1 activation (PubMed:39255680).
  Function: (Microbial infection) Plays a positive role in human immunodeficiency virus (HIV-1) replication.
Member: E3 ubiquitin-protein ligase RNF4, gene RNF4, UniProt P78317, EC 2.3.2.27
  S-ubiquitinyl-[E2 ubiquitin-conjugating enzyme]-L-cysteine + [acceptor protein]-L-lysine = [E2 ubiquitin-conjugating enzyme]-L-cysteine + N(6)-ubiquitinyl-[acceptor protein]-L-lysine. PMID:35013556
  Location: Cytoplasm. Nucleus. Nucleus, PML body
  Evidence for the pathway: experimental (PMID:35013556)
Member: E3 ubiquitin-protein ligase BRE1B, gene RNF40, UniProt O75150, EC 2.3.2.27
  S-ubiquitinyl-[E2 ubiquitin-conjugating enzyme]-L-cysteine + [acceptor protein]-L-lysine = [E2 ubiquitin-conjugating enzyme]-L-cysteine + N(6)-ubiquitinyl-[acceptor protein]-L-lysine. PMID:16307923, PMID:19410543
  Location: Nucleus
  Function: Component of the RNF20/40 E3 ubiquitin-protein ligase complex that mediates monoubiquitination of 'Lys-120' of histone H2B (H2BK120ub1). H2BK120ub1 gives a specific tag for epigenetic transcriptional activation and is also prerequisite for histone H3 'Lys-4' and 'Lys-79' methylation (H3K4me and H3K79me, respectively). It thereby plays a central role in histone code and gene regulation. The RNF20/40 complex forms a H2B ubiquitin ligase complex in cooperation with the E2 enzyme UBE2A or UBE2B; reports about the cooperation with UBE2E1/UBCH are contradictory. Required for transcriptional activation of Hox genes.
  Function: (Microbial infection) Promotes the human herpesvirus 8 (KSHV) lytic cycle by inducing the expression of lytic viral genes including the latency switch gene RTA/ORF50.
Member: E3 ubiquitin-protein ligase NRDP1, gene RNF41, UniProt Q9H4P4, EC 2.3.2.27
  S-ubiquitinyl-[E2 ubiquitin-conjugating enzyme]-L-cysteine + [acceptor protein]-L-lysine = [E2 ubiquitin-conjugating enzyme]-L-cysteine + N(6)-ubiquitinyl-[acceptor protein]-L-lysine.
Member: E3 ubiquitin-protein ligase RNF43, gene RNF43, UniProt Q68DV7, EC 2.3.2.27
  S-ubiquitinyl-[E2 ubiquitin-conjugating enzyme]-L-cysteine + [acceptor protein]-L-lysine = [E2 ubiquitin-conjugating enzyme]-L-cysteine + N(6)-ubiquitinyl-[acceptor protein]-L-lysine.
  Location: Cell membrane; Single-pass type I membrane protein. Endoplasmic reticulum membrane; Single-pass type I membrane protein. Nucleus envelope
Member: E3 ubiquitin-protein ligase RNF5, gene RNF5, UniProt Q99942, EC 2.3.2.27
  S-ubiquitinyl-[E2 ubiquitin-conjugating enzyme]-L-cysteine + [acceptor protein]-L-lysine = [E2 ubiquitin-conjugating enzyme]-L-cysteine + N(6)-ubiquitinyl-[acceptor protein]-L-lysine. PMID:19269966, PMID:19285439, PMID:23093945
  Location: Cell membrane; Multi-pass membrane protein. Mitochondrion membrane; Multi-pass membrane protein. Endoplasmic reticulum membrane; Multi-pass membrane protein
  Evidence for the pathway: experimental (PMID:19269966, PMID:19285439, PMID:23093945)
Member: E3 ubiquitin-protein ligase RNF6, gene RNF6, UniProt Q9Y252, EC 2.3.2.27
  S-ubiquitinyl-[E2 ubiquitin-conjugating enzyme]-L-cysteine + [acceptor protein]-L-lysine = [E2 ubiquitin-conjugating enzyme]-L-cysteine + N(6)-ubiquitinyl-[acceptor protein]-L-lysine. PMID:19345326
  Location: Nucleus. Cytoplasm. Cell projection, axon. Nucleus, PML body
  Evidence for the pathway: experimental (PMID:19345326)
Member: RING-box protein 2, gene RNF7, UniProt Q9UBF6, EC 2.3.2.27, 2.3.2.32
  S-ubiquitinyl-[E2 ubiquitin-conjugating enzyme]-L-cysteine + [acceptor protein]-L-lysine = [E2 ubiquitin-conjugating enzyme]-L-cysteine + N(6)-ubiquitinyl-[acceptor protein]-L-lysine. PMID:16874460, PMID:33268465, PMID:34518685
  S-[NEDD8-protein]-yl-[E2 NEDD8-conjugating enzyme]-L-cysteine + [cullin]-L-lysine = [E2 NEDD8-conjugating enzyme]-L-cysteine + N(6)-[NEDD8-protein]-yl-[cullin]-L-lysine. PMID:19250909, PMID:23300442
  Location: Cytoplasm. Nucleus
  Function: Catalytic component of multiple cullin-5-RING E3 ubiquitin-protein ligase complexes (ECS complexes), which mediate the ubiquitination and subsequent proteasomal degradation of target proteins (PubMed:21980433, PubMed:33268465, PubMed:38418882, PubMed:38574733, PubMed:35512830, PubMed:40440427, PubMed:40963025). It is thereby involved in various biological processes, such as cell cycle progression, signal transduction and transcription (PubMed:21980433, PubMed:33268465, PubMed:38418882, PubMed:38574733). The functional specificity of the E3 ubiquitin-protein ligase ECS complexes depend on the variable SOCS box-containing substrate recognition component (PubMed:21980433, PubMed:33268465). Within ECS complexes, RNF7/RBX2 recruits the E2 ubiquitination enzyme to the complex via its RING-type and brings it into close proximity to the substrate (PubMed:34518685). Catalytic subunit of various SOCS-containing ECS complexes, such as the ECS(SOCS7) complex, that regulate reelin signaling by mediating ubiquitination and degradation of DAB1 (By similarity). The ECS(SOCS2) complex mediates the ubiquitination and subsequent proteasomal degradation of phosphorylated EPOR and GHR (PubMed:21980433, PubMed:25505247). Promotes ubiquitination and degradation of NF1, thereby regulating Ras protein signal transduction (By similarity). As part of the ECS(ASB9) complex, catalyzes ubiquitination and degradation of CKB (PubMed:33268465). The ECS(SPSB3) complex catalyzes ubiquitination of nuclear CGAS (PubMed:38418882). As part of the ECS(RAB40C) complex, mediates ANKRD28 ubiquitination and degradation, thereby inhibiting protein phosphatase 6 (PP6) complex activity and focal adhesion assembly during cell migration (PubMed:35512830). The ECS(ASB7) complex acts a negative regulator of H3K9me3 histone mark by mediating ubiquitination and degradation of SUV39H1 (PubMed:40440427). As part of some ECS complex, catalyzes 'Lys-11'-linked ubiquitination and degradation of BTRC (PubMed:27910872). ECS complexes and ARIH2 collaborate in tandem to mediate ubiquitination of target proteins; ARIH2 mediating addition of the first ubiquitin on CRLs targets (PubMed:34518685, PubMed:38418882). As part of the ECS(LRRC58) complex, mediates CDO1 ubiquitination and degradation, regulating cysteine catabolism (PubMed:40963025). Specifically catalyzes the neddylation of CUL5 via its interaction with UBE2F (PubMed:19250909). Does not catalyze neddylation of other cullins (CUL1, CUL2, CUL3, CUL4A or CUL4B) (PubMed:19250909). May play a role in protecting cells from apoptosis induced by redox agents (PubMed:10082581).
  Function: [Isoform 2]: Inactive.
  Function: (Microbial infection) Following infection by HIV-1 virus, catalytic component of a cullin-5-RING E3 ubiquitin-protein ligase complex (ECS complex) hijacked by the HIV-1 Vif protein, which catalyzes ubiquitination and degradation of APOBEC3F and APOBEC3G.
  Evidence for the pathway: experimental (PMID:21980433, PMID:25505247, PMID:27910872, PMID:33268465, PMID:38418882, PMID:38574733, PMID:40440427)

Pathway: protein ubiquitination (protein modification) in Homo sapiens (Human). (part 9 of 13)
